Pathway figure: Schematic representation of Notch1-mediated regulation of Akt signaling disturbed by TDP-∆C protein
Paper: Mice deficient in the C-terminal domain of TAR DNA-binding protein 43 develop age-dependent motor dysfunction associated with impaired Notch1−Akt signaling pathway. Kohei Nishino, et al. Acta Neuropathol Commun. 2019;7:118. PMC6657153, F7
Text mining of the figure suggests these Homo sapiens genes: PTEN, HES1, NOTCH1

Caption: Schematic representation of Notch1-mediated regulation of Akt signaling disturbed by TDP-∆C protein. Notch1 is transcriptionally regulated by TDP-43 protein (Fig. ). Under physiological conditions, Notch1 indirectly suppresses Pten expression, a negative regulator of Akt signaling, through transcriptional regulation of Hes1 (upper panel). Under pathological conditions, however, the cleaved TDP-43 N-terminal fragment (TDP-∆C) reduces Notch1 expression. Decreased Notch1 results in increased Pten expression leading to the inactivation of Akt (lower panel). Inactivation of Akt may disturb normal synaptic function of motor neurons and cause motor dysfunction
